TRO (trophinin)
Signalling relations curated in SPIKE. Organism: Homo sapiens.

- Interacts with: CACNB4 (Y2H) [PMID 17145710]; BYSL (IP) [PMID 16713569]; USP7 (IP) [PMID 16713569]